Increase, Cell injury/death leads to Increase, Kupffer cell activation
Key event relationship 67, AOP-Wiki
Upstream event: Increase, Cell injury/death
Downstream event: Increase, Kupffer cell activation

Taxa (evidence): human (high), Rattus norvegicus (high)

Part of:
- Increased 11β-Hydroxysteroid dehydrogenase type 1 activity leading to MASLD progression via insulin resistance-associated mitochondrial dysfunction (AOP 624)
- Increased 11β-Hydroxysteroid dehydrogenase type 1 activity leading to MASLD progression via insulin resistance-associated oxidative stress (AOP 625)
- Increased 11β-Hydroxysteroid dehydrogenase type 1 activity leading to MASLD progression via insulin resistance-associated endoplasmic reticulum stress (AOP 626)
- Increased 11β-Hydroxysteroid dehydrogenase type 1 activity leading to MASLD progression via lipogenesis-associated mitochondrial dysfunction (AOP 627)
- Increased 11β-Hydroxysteroid dehydrogenase type 1 activity leading to MASLD progression via lipogenesis-associated oxidative stress (AOP 628)
- Increased 11β-Hydroxysteroid dehydrogenase type 1 activity leading to MASLD progression via lipogenesis-associated endoplasmic reticulum stress (AOP 629)

Description:
Damaged hepatocytes release reactive oxygen species (ROS), cytokines such as TGF-β1 and TNF-α, and chemokines which lead to oxidative stress, inflammatory signalling and finally activation of Kupffer cells (KCs). ROS generation in hepatocytes results from oxidative metabolism by NADH oxidase (NOX) and cytochrome 2E1 activation as well as through lipid peroxidation.
Damaged liver cells trigger a sterile inflammatory response with activation of innate immune cells through release of damage-associated molecular patterns (DAMPs), which activate KCs through toll-like receptors and recruit activated neutrophils and monocytes into the liver. Central to this inflammatory response is the promotion of ROS formation by these phagocytes.
Upon initiation of apoptosis hepatocytes undergo genomic DNA fragmentation and formation of apoptotic bodies; these apoptotic bodies are consecutively engulfed by KCs and cause their activation.
This increased phagocytic activity strongly up-regulates NOX expression in KCs, a superoxide producing enzyme of phagocytes with profibrogenic activity, as well as nitric oxide synthase (iNOS) mRNA transcriptional levels with consequent harmful reaction between ROS and nitricoxide (NO), like the generation of cytotoxic peroxinitrite (N2O3).
ROS and/or diffusible aldehydes also derive from liver sinusoidal endothelial cells (LSECs) which are additional initial triggers of KC activation.
[1]
[2]
[3]
[4]
[5]
[6]
[7]
[8]
[9]
[10]
[11]

Biological plausibility:
There is a functional relationship between cell injury/death and KC activation, consistent with
established biological knowledge.
[1]
[2]
[3]
[4]
[5]
[6]
[7]
[8]
[9]
[10]
[11]

Empirical evidence:
There is convincing theoretical evidence that hepatocyte injury and apoptosis causes KC activation, as well as inflammation and oxidative stress.
But there are only limited experimental studies which could show that there is a direct relationship between these two events with temporal concordance.
Specific markers for activated KCs have not been identified yet. KC activation cannot be detected morphologically by staining techniques since cell morphology does not change, but cytokines release can be measured (with the caveat that KCs activate spontaneously in vitro) and used as marker for KC activation.[12][13] Tukov et al. examined the effects of KCs cultured in contact with rat hepatocytes. They found that by adding KCs to the cultures they could mimic in vivo drug-induced inflammatory responses. Experiments on cells of the macrophage lineage showed significant aldehyde-induced stimulation of the activity of protein kinase C, an enzyme involved in several signal transduction pathways. Further, 4-Hydroxynonenal (HNE) was demonstrated to up-regulate TGF-β1 expression and synthesis in isolated rat KCs.[14]
Canbay et al could prove that engulfment of hepatocyte apoptotic bodies stimulated KC generation of cytokines.
[15]

Uncertainties and inconsistencies:
The detailed mechanisms of the KC - hepatocyte interaction and its consequences for both normal and toxicant-driven liver responses remain to be determined.
KC activation followed by cytokine release is associated in some cases with evident liver damage, whereas in others this event is unrelated to liver damage or may be even protective; apparently this impact is dependent on the quantity of KC activation; excessive or prolonged release of KC mediators can switch an initially protective mechanism to a damaging inflammatory response. Evidence suggests that low levels of cytokine release from KCs constitute a survival signal that protects hepatocytes from cell death and in some cases, stimulates proliferation. [3]

Quantitative understanding:
no quantitative data

Taxonomic applicability:
Human: [1][3][7]
Rat: [14][3]

References:
- ↑ 1.0 1.1 1.2 Winwood, P.J., and M.J. Arthur (1993), Kupffer cells: their activation and role in animal models of liver injury and human liver disease, Semin Liver Dis, vol. 13, no. 1, pp. 50-59.
- ↑ 2.0 2.1 Luckey, S.W., and D.R. Petersen (2001), Activation of Kupffer cells during the course of
carbon tetrachloride-induced liver injury and fibrosis in rats, Exp Mol Pathol, vol. 71, no. 3, pp. 226-240.
- ↑ 3.0 3.1 3.2 3.3 3.4 Roberts, R.A. et al. (2007), Role of the Kupffer cell in mediating hepatic toxicity and
carcinogenesis, Toxicol Sci, vol. 96, no. 1, pp. 2-15.
- ↑ 4.0 4.1 Malhi, H. et al. (2010), Hepatocyte death: a clear and present danger, Physiol Rev, vol. 90, no. 3, pp. 1165-1194.
- ↑ 5.0 5.1 Canbay, A., S.L. Friedman and G.J. Gores (2004), Apoptosis: the nexus of liver injury and
fibrosis, Hepatology, vol. 39, no. 2, pp. 273-278.
- ↑ 6.0 6.1 Orrenius, S., P. Nicotera and B. Zhivotovsky (2011), Cell death mechanisms and their
implications in toxicology, Toxicol. Sci, vol. 119, no. 1, pp. 3-19.
- ↑ 7.0 7.1 7.2 Kolios, G., V. Valatas and E. Kouroumalis (2006), Role of Kupffer cells in the pathogenesis of liver disease, World J.Gastroenterol, vol. 12, no. 46, pp. 7413-7420.
- ↑ 8.0 8.1 Kisseleva T and Brenner DA, (2008), Mechanisms of Fibrogenesis, Exp Biol Med, vol. 233,
no. 2, pp. 109-122.
- ↑ 9.0 9.1 Jaeschke, H. (2011), Reactive oxygen and mechanisms of inflammatory liver injury: Present concepts, J Gastroenterol Hepatol. vol. 26, suppl. 1, pp. 173-179.
- ↑ 10.0 10.1 Li, Jing-Ting et al. (2008), Molecular mechanism of hepatic stellate cell activation and
antifibrotic therapeutic strategies, J Gastroenterol, vol. 43, no. 6, pp. 419–428.
- ↑ 11.0 11.1 Poli, G. (2000), Pathogenesis of liver fibrosis: role of oxidative stress, Mol Aspects Med,
vol. 21, no. 3, pp. 49 – 98.
- ↑ Canbay, A. et al. (2003), Kupffer cell engulfment of apoptotic bodies stimulates death ligand and cytokine expression, Hepatology, vol. 38, no. 5, pp. 1188-1198.
- ↑ Soldatow, V.Y. et al. (2013), In vitro models for liver toxicity testing, Toxicol Res, vol. 2, no.1, pp. 23–39.
- ↑ 14.0 14.1 Tukov, F.F. et al. (2006), Modeling inflammation-drug interactions in vitro: a rat Kupffer cell-hepatocyte co-culture system, Toxicol In Vitro, vol. 20, no. 8, pp. 1488-1499.
- ↑ LeCluyse, E.L. et al. (2012), Organotypic liver culture models: meeting current challenges in toxicity testing, Crit Rev Toxicol, vol. 42, no. 6, 501-548.